# sboA to albG operon

Organism: Bacillus subtilis 168
Source: SubtiWiki

Genes in order:
1. sboA (BSU_37350): subtilosin A
2. sboX (BSU_37360): bacteriocin-like product
3. albA (BSU_37370): radical S-adenosylmethionine enzyme
4. albB (BSU_37380): unknown
5. albC (BSU_37390): ABC transporter (ATP-binding protein)
6. albD (BSU_37400): ABC transporter (membrane protein)
7. albE (BSU_37410): processing protease
8. albF (BSU_37420): unknown
9. albG (BSU_37430): unknown

Repressed by: abrB, rok
Activated by: resD
Sigma factor: sigA
